Left side:
- 1,2-dihexadecanoyl-sn-glycero-3-phospho-(1D-myo-inositol-4,5-bisphosphate) [1,2-dihexadecanoyl-sn-glycero-3-phospho-(1D-myo-inositol-4,5-bisphosphate)(5−)]: CHEBI:83423; formula C41H76O19P3, charge -5; SMILES CCCCCCCCCCCCCCCC(=O)OC[C@H](COP(=O)([O-])O[C@@H]1[C@H](O)[C@H](O)[C@@H](OP(=O)([O-])[O-])[C@H](OP(=O)([O-])[O-])[C@H]1O)OC(=O)CCCCCCCCCCCCCCC
- H2O [water]: CHEBI:15377; formula H2O, charge 0; SMILES O
Right side:
- 1,2-dihexadecanoyl-sn-glycero-3-phospho-(1D-myo-inositol-4-phosphate) [1,2-dihexadecanoyl-sn-glycero-3-phospho-(1D-myo-inositol-4-phosphate)(3−)]: CHEBI:83436; formula C41H77O16P2, charge -3; SMILES CCCCCCCCCCCCCCCC(=O)OC[C@H](COP(=O)([O-])O[C@H]1[C@H](O)[C@@H](O)[C@H](OP(=O)([O-])[O-])[C@@H](O)[C@H]1O)OC(=O)CCCCCCCCCCCCCCC
- phosphate [hydrogenphosphate]: CHEBI:43474; formula HO4P, charge -2; SMILES O=P([O-])([O-])O
Reaction SMILES (left to right): CCCCCCCCCCCCCCCC(=O)OC[C@H](COP(=O)([O-])O[C@@H]1[C@H](O)[C@H](O)[C@@H](OP(=O)([O-])[O-])[C@H](OP(=O)([O-])[O-])[C@H]1O)OC(=O)CCCCCCCCCCCCCCC.[H]O[H]>>CCCCCCCCCCCCCCCC(=O)OC[C@H](COP(=O)([O-])O[C@H]1[C@H](O)[C@@H](O)[C@H](OP(=O)([O-])[O-])[C@@H](O)[C@H]1O)OC(=O)CCCCCCCCCCCCCCC.O=P([O-])([O-])O
Status: approved, chemically balanced.

Literature: PMID:15474001

These participants make up RHEA:43576: 1,2-dihexadecanoyl-sn-glycero-3-phospho-(1D-myo-inositol-4,5-bisphosphate) + H2O = 1,2-dihexadecanoyl-sn-glycero-3-phospho-(1D-myo-inositol-4-phosphate) + phosphate
Gene Ontology function: GO:0004439 phosphatidylinositol-4,5-bisphosphate 5-phosphatase activity
Specific form of: a 1,2-diacyl-sn-glycero-3-phospho-(1D-myo-inositol-4,5-bisphosphate) + H2O = a 1,2-diacyl-sn-glycero-3-phospho-(1D-myo-inositol 4-phosphate) + phosphate (RHEA:22764)
